SNX18 (sorting nexin 18)
Homo sapiens, PhosphoSitePlus regulatory sites

Protein type: Motility/polarity/chemotaxis; Vesicle
UniProt: Q96RF0

Modified sites with a known effect (1):
- S233 phosphorylation: SRNLNRFsTFVKSGG | process: autophagy, inhibited | PMID 23878278
